Curated chemical-gene interactions, Comparative Toxicogenomics Database
Organism: Homo sapiens

The compound results in increased secretion of protein:
- CCL2, CXCL10, CXCL8, IL10, IL1B, IL4, TGFB1, TNF (PMID 34740670)
- MMP9 (PMID 25200491)

The compound results in increased expression of mRNA:
- CD209, CD36, CLEC7A, MSR1 (PMID 17938187)
- MMP9 (PMID 25200491)

The compound results in increased expression of protein:
- CD86, IL12B (PMID 16890772)
- ISG15 (PMID 32796029)

The compound results in increased phosphorylation of protein:
- JUN, MAPK1, MAPK3 (PMID 25200491)

The compound results in decreased secretion of protein:
- IL6 (PMID 34740670)

Interactions in context:
- Cannabidiol promotes the reaction [the compound results in increased secretion of CCL2 protein] (PMID 34740670)
- Resveratrol inhibits the reaction [the compound results in increased expression of CD209 mRNA] (PMID 17938187)
- Resveratrol inhibits the reaction [the compound results in increased expression of CD36 mRNA] (PMID 17938187)
- Particulate Matter analog inhibits the reaction [the compound results in increased expression of CD86 protein] (PMID 16890772)
- Vehicle Emissions analog inhibits the reaction [the compound results in increased expression of CD86 protein] (PMID 16890772)
- Resveratrol inhibits the reaction [the compound results in increased expression of CLEC7A mRNA] (PMID 17938187)
- [Pam(3)CSK(4) peptide co-treated with Antigens, Bacterial co-treated with Poly I-C co-treated with Lipopolysaccharides co-treated with the compound co-treated with Imiquimod co-treated with Polyribonucleotides co-treated with ProMune] results in increased expression of CXCL10 protein (PMID 28655636)
- Particulate Matter inhibits the reaction [[Pam(3)CSK(4) peptide co-treated with Antigens, Bacterial co-treated with Poly I-C co-treated with Lipopolysaccharides co-treated with the compound co-treated with Imiquimod co-treated with Polyribonucleotides co-treated with ProMune] results in increased expression of CXCL10 protein] (PMID 28655636)
- Vehicle Emissions inhibits the reaction [[Pam(3)CSK(4) peptide co-treated with Antigens, Bacterial co-treated with Poly I-C co-treated with Lipopolysaccharides co-treated with the compound co-treated with Imiquimod co-treated with Polyribonucleotides co-treated with ProMune] results in increased expression of CXCL10 protein] (PMID 28655636)
- IFNAR2 protein affects the reaction [the compound results in increased expression of ISG15 protein] (PMID 32796029)
- Particulate Matter analog inhibits the reaction [the compound results in increased expression of IL12B protein] (PMID 16890772)
- Vehicle Emissions analog inhibits the reaction [the compound results in increased expression of IL12B protein] (PMID 16890772)
- Cannabidiol inhibits the reaction [the compound results in increased secretion of IL1B protein] (PMID 34740670)
- Cannabidiol promotes the reaction [the compound results in decreased secretion of IL6 protein] (PMID 34740670)
- IRF3 protein affects the reaction [the compound results in increased expression of ISG15 protein] (PMID 32796029)
- MYD88 protein affects the reaction [the compound results in increased expression of ISG15 protein] (PMID 32796029)
- pyrazolanthrone inhibits the reaction [the compound results in increased phosphorylation of JUN protein] (PMID 25200491)
- 2-(2-amino-3-methoxyphenyl)-4H-1-benzopyran-4-one inhibits the reaction [the compound results in increased phosphorylation of MAPK1 protein] (PMID 25200491)
- U 0126 inhibits the reaction [the compound results in increased phosphorylation of MAPK1 protein] (PMID 25200491)
- 2-(2-amino-3-methoxyphenyl)-4H-1-benzopyran-4-one inhibits the reaction [the compound results in increased phosphorylation of MAPK3 protein] (PMID 25200491)
- U 0126 inhibits the reaction [the compound results in increased phosphorylation of MAPK3 protein] (PMID 25200491)
- 2-(2-amino-3-methoxyphenyl)-4H-1-benzopyran-4-one inhibits the reaction [the compound results in increased expression of MMP9 mRNA] (PMID 25200491)
- 2-(2-amino-3-methoxyphenyl)-4H-1-benzopyran-4-one inhibits the reaction [the compound results in increased secretion of MMP9 protein] (PMID 25200491)
- BAY 11-7085 inhibits the reaction [the compound results in increased expression of MMP9 mRNA] (PMID 25200491)
- BAY 11-7085 inhibits the reaction [the compound results in increased secretion of MMP9 protein] (PMID 25200491)
- Chlorpromazine inhibits the reaction [the compound results in increased expression of MMP9 mRNA] (PMID 25200491)
- Chlorpromazine inhibits the reaction [the compound results in increased secretion of MMP9 protein] (PMID 25200491)
- MYD88 protein affects the reaction [the compound results in increased expression of MMP9 mRNA] (PMID 25200491)
- MYD88 protein affects the reaction [the compound results in increased secretion of MMP9 protein] (PMID 25200491)
- pyrazolanthrone inhibits the reaction [the compound results in increased expression of MMP9 mRNA] (PMID 25200491)
- pyrazolanthrone inhibits the reaction [the compound results in increased secretion of MMP9 protein] (PMID 25200491)
- Resveratrol inhibits the reaction [the compound results in increased expression of MMP9 mRNA] (PMID 25200491)
- Resveratrol inhibits the reaction [the compound results in increased secretion of MMP9 protein] (PMID 25200491)
- SB 203580 inhibits the reaction [the compound results in increased expression of MMP9 mRNA] (PMID 25200491)
- SB 203580 inhibits the reaction [the compound results in increased secretion of MMP9 protein] (PMID 25200491)
- TLR2 protein affects the reaction [the compound results in increased expression of MMP9 mRNA] (PMID 25200491)
- TLR2 protein affects the reaction [the compound results in increased secretion of MMP9 protein] (PMID 25200491)
- triptolide inhibits the reaction [the compound results in increased expression of MMP9 mRNA] (PMID 25200491)
- triptolide inhibits the reaction [the compound results in increased secretion of MMP9 protein] (PMID 25200491)
- U 0126 inhibits the reaction [the compound results in increased expression of MMP9 mRNA] (PMID 25200491)
- U 0126 inhibits the reaction [the compound results in increased secretion of MMP9 protein] (PMID 25200491)
- XMD 8-92 inhibits the reaction [the compound results in increased expression of MMP9 mRNA] (PMID 25200491)
- XMD 8-92 inhibits the reaction [the compound results in increased secretion of MMP9 protein] (PMID 25200491)
- Resveratrol inhibits the reaction [the compound results in increased expression of MSR1 mRNA] (PMID 17938187)
- [the compound binds to and results in increased activity of TLR2 protein] which affects the localization of and affects the activity of RELA protein (PMID 17938187)
- the compound binds to and results in increased activity of TLR2 protein (PMID 17938187)

Effects on cell and tissue processes:
- the compound results in increased interleukin-12 production, in Monocytes (PMID 34740670)

Compound: FSL-1 lipoprotein, synthetic (MeSH C460864)
